Organism: Homo sapiens
Category: Metabolite Pathway / Metabolic

Compounds and other labels in the diagram:
Amino acids; Protein

Pathway: Typhoid Vaccine Live Drug Metabolism (SMP0128874)